Pathway figure: JAK2 protein in intracellular crosstalk
Paper: “Do We Know Jack” About JAK? A Closer Look at JAK/STAT Signaling Pathway. Emira Bousoik, et al. Front Oncol. 2018;8:287. PMC6079274, F2
Automatic matches of the figure's words to Homo sapiens gene names (unchecked): GRB2, IRS1, IRS2, MTOR

Caption: The role of JAK2 protein in intracellular crosstalk.
